Hmgb3 (MGI:MGI:1098219)
GO-CAM causal activity model. Organism: Mus musculus.

Annotated activities:
- Hmgb3 acts causally upstream of or within negative regulation of B cell differentiation [direct assay: PMID 12714519]
- Hmgb3 acts causally upstream of or within negative regulation of myeloid cell differentiation [direct assay: PMID 12714519]
Other statements:
- Hmgb3 (located in nucleus) [direct assay: PMID 12714519]